One subsystem of Jerby2010_Liver_Metabolism (BioModels MODEL1009150002), a genome-scale metabolic model of an unnamed organism: 75 reactions and 10 genes.

1. carnitine O-aceyltransferase, peroxisomal
   L-Carnitine + Propanoyl-CoA <-> CoA + propionyl-carnitine  (peroxisome)
   Genes: 1384.2

2. carnitine O-palmitoyltransferase
   L-Carnitine + linoelaidyl coenzyme A -> CoA + Linoelaidyl carnitine  (cytoplasm)
   Genes: (1375.1) or (1375.3) or (1375.4) or (126129.1) or (1374.1) or (1375.2)

3. transport into the mitochondria (carnitine)
   Linoelaidyl carnitine [cytoplasm] -> Linoelaidyl carnitine [mitochondrion]
   Genes: 788.1

4. carnitine transferase
   CoA + Linoelaidyl carnitine -> L-Carnitine + linoelaidyl coenzyme A  (mitochondrion)
   Genes: 1376.1

5. carnitine O-aceyltransferase, mitochondrial
   CoA + propionyl-carnitine <-> L-Carnitine + Propanoyl-CoA  (mitochondrion)
   Genes: 1384.1

6. carnitine O-palmitoyltransferase
   L-Carnitine + timnodonyl coenzyme A -> CoA + Timnodonyl carnitine  (cytoplasm)
   Genes: (1375.1) or (1375.3) or (1375.4) or (126129.1) or (1374.1) or (1375.2)

7. transport into the mitochondria (carnitine)
   Timnodonyl carnitine [cytoplasm] -> Timnodonyl carnitine [mitochondrion]
   Genes: 788.1

8. carnitine transferase
   CoA + Timnodonyl carnitine -> L-Carnitine + timnodonyl coenzyme A  (mitochondrion)
   Genes: 1376.1

9. carnitine O-palmitoyltransferase
   adrenyl coenzyme A + L-Carnitine -> Adrenyl carnitine + CoA  (cytoplasm)
   Genes: (1375.1) or (1375.3) or (1375.4) or (126129.1) or (1374.1) or (1375.2)

10. transport into the mitochondria (carnitine)
   Adrenyl carnitine [cytoplasm] -> Adrenyl carnitine [mitochondrion]
   Genes: (788.1) or (788.1)

11. carnitine transferase
   Adrenyl carnitine + CoA -> adrenyl coenzyme A + L-Carnitine  (mitochondrion)
   Genes: 1376.1

12. carnitine transferase
   arachidyl coenzyme A + L-Carnitine -> arachidyl carnitine + CoA  (cytoplasm)
   Genes: (1375.1) or (1375.3) or (1375.4) or (126129.1) or (1374.1) or (1375.2)

13. transport into the mitochondria (carnitine)
   arachidyl carnitine [cytoplasm] -> arachidyl carnitine [mitochondrion]
   Genes: 788.1

14. carnitine transferase
   arachidyl carnitine + CoA -> arachidyl coenzyme A + L-Carnitine  (mitochondrion)
   Genes: 1376.1

15. carnitine O-palmitoyltransferase
   L-Carnitine + vaccenyl coenzyme A -> CoA + Vaccenyl carnitine  (cytoplasm)
   Genes: (1375.1) or (1375.3) or (1375.4) or (126129.1) or (1374.1) or (1375.2)

16. transport into the mitochondria (carnitine)
   Vaccenyl carnitine [cytoplasm] -> Vaccenyl carnitine [mitochondrion]
   Genes: 788.1

17. carnitine transferase
   CoA + Vaccenyl carnitine -> L-Carnitine + vaccenyl coenzyme A  (mitochondrion)
   Genes: 1376.1

18. carnitine C22:6 transferase
   cervonyl coenzyme A + L-Carnitine -> cervonyl carnitine + CoA  (cytoplasm)
   Genes: (126129.1) or (1375.3) or (1374.1) or (1375.2) or (1375.1) or (1375.4)

19. C226 transport into the mitochondria
   cervonyl carnitine [cytoplasm] -> cervonyl carnitine [mitochondrion]

20. C226 transport into the mitochondria
   cervonyl carnitine + CoA -> cervonyl coenzyme A + L-Carnitine  (mitochondrion)
   Genes: 1376.1

21. carnitine O-palmitoyltransferase
   L-Carnitine + eicosatetranoyl coenzyme A -> CoA + Eicosatetranoyl carnitine  (cytoplasm)
   Genes: (1375.1) or (1375.3) or (1375.4) or (126129.1) or (1374.1) or (1375.2)

22. transport into the mitochondria (carnitine)
   Eicosatetranoyl carnitine [cytoplasm] -> Eicosatetranoyl carnitine [mitochondrion]
   Genes: 788.1

23. carnitine transferase
   CoA + Eicosatetranoyl carnitine -> L-Carnitine + eicosatetranoyl coenzyme A  (mitochondrion)
   Genes: 1376.1

24. carnitine O-palmitoyltransferase
   L-Carnitine + gamma-linolenoyl-CoA -> CoA + gamma-linolenyl carnitine  (cytoplasm)
   Genes: (1375.1) or (1375.3) or (1375.4) or (126129.1) or (1374.1) or (1375.2)

25. transport into the mitochondria (carnitine)
   gamma-linolenyl carnitine [cytoplasm] -> gamma-linolenyl carnitine [mitochondrion]
   Genes: 788.1

26. carnitine transferase
   CoA + gamma-linolenyl carnitine -> L-Carnitine + gamma-linolenoyl-CoA  (mitochondrion)
   Genes: 1376.1

27. carnitine O-palmitoyltransferase
   L-Carnitine + Hexadecenoyl-CoA (n-C16:1CoA) -> CoA + Hexadecenoyl carnitine  (cytoplasm)
   Genes: (1375.1) or (1375.3) or (1375.4) or (126129.1) or (1374.1) or (1375.2)

28. C161 transport into the mitochondria
   Hexadecenoyl carnitine [cytoplasm] -> Hexadecenoyl carnitine [mitochondrion]
   Genes: 788.1

29. C161 transport into the mitochondria
   CoA + Hexadecenoyl carnitine -> L-Carnitine + Hexadecenoyl-CoA (n-C16:1CoA)  (mitochondrion)
   Genes: 1376.1

30. carnitine octadecenoyl transferase
   L-Carnitine + Octadecenoyl-CoA (n-C18:1CoA) -> CoA + octadecenoyl carnitine  (cytoplasm)
   Genes: (126129.1) or (1375.3) or (1374.1) or (1375.2) or (1375.1) or (1375.4)

31. C181 transport into the mitochondria
   octadecenoyl carnitine [cytoplasm] -> octadecenoyl carnitine [mitochondrion]
   Genes: 788.1

32. carnitine octadecenoyl transferase
   CoA + octadecenoyl carnitine -> L-Carnitine + Octadecenoyl-CoA (n-C18:1CoA)  (mitochondrion)
   Genes: 1376.1

33. carnitine O-palmitoyltransferase
   L-Carnitine + dihomo-gamma-linolenyl coenzyme A -> CoA + dihomo-gamma-linolenyl carnitine  (cytoplasm)
   Genes: (1375.1) or (1375.3) or (1375.4) or (126129.1) or (1374.1) or (1375.2)

34. transport into the mitochondria (carnitine)
   dihomo-gamma-linolenyl carnitine [cytoplasm] -> dihomo-gamma-linolenyl carnitine [mitochondrion]
   Genes: 788.1

35. carnitine transferase
   CoA + dihomo-gamma-linolenyl carnitine -> L-Carnitine + dihomo-gamma-linolenyl coenzyme A  (mitochondrion)
   Genes: 1376.1

36. carnitine O-palmitoyltransferase
   L-Carnitine + linoleic coenzyme A -> CoA + Linoleyl carnitine  (cytoplasm)
   Genes: (1375.1) or (1375.3) or (1375.4) or (126129.1) or (1374.1) or (1375.2)

37. transport into the mitochondria (carnitine)
   Linoleyl carnitine [cytoplasm] -> Linoleyl carnitine [mitochondrion]
   Genes: 788.1

38. carnitine transferase
   CoA + Linoleyl carnitine -> L-Carnitine + linoleic coenzyme A  (mitochondrion)
   Genes: 1376.1

39. carnitine O-stearoyl transferase
   L-Carnitine + Stearoyl-CoA (n-C18:0CoA) -> CoA + stearoylcarnitine  (cytoplasm)
   Genes: (1375.4) or (1375.2) or (126129.1) or (1375.1) or (1374.1) or (1375.3)

40. C180 transport into the mitochondria
   stearoylcarnitine [cytoplasm] -> stearoylcarnitine [mitochondrion]
   Genes: 788.1

41. carnitine O-stearoyl transferase
   CoA + stearoylcarnitine -> L-Carnitine + Stearoyl-CoA (n-C18:0CoA)  (mitochondrion)
   Genes: 1376.1

42. carnitine O-palmitoyltransferase, EC 2.3.1.21
   L-Carnitine + Palmitoyl-CoA (n-C16:0CoA) -> CoA + L-Palmitoylcarnitine  (cytoplasm)
   Genes: (126129.1) or (1375.3) or (1375.1) or (1375.2) or (1374.1) or (1375.4)

43. C160 transport into the mitochondria
   L-Palmitoylcarnitine [cytoplasm] -> L-Palmitoylcarnitine [mitochondrion]
   Genes: 788.1

44. C160 transport into the mitochondria, EC 2.3.1.21
   CoA + L-Palmitoylcarnitine -> L-Carnitine + Palmitoyl-CoA (n-C16:0CoA)  (mitochondrion)
   Genes: 1376.1

45. carnitine O-palmitoyltransferase
   L-Carnitine + docosa-4,7,10,13,16-pentaenoyl coenzyme A -> CoA + docosa-4,7,10,13,16-pentaenoyl carnitine  (cytoplasm)
   Genes: (1375.1) or (1375.3) or (1375.4) or (126129.1) or (1374.1) or (1375.2)

46. transport into the mitochondria (carnitine)
   docosa-4,7,10,13,16-pentaenoyl carnitine [cytoplasm] -> docosa-4,7,10,13,16-pentaenoyl carnitine [mitochondrion]
   Genes: 788.1

47. carnitine transferase
   CoA + docosa-4,7,10,13,16-pentaenoyl carnitine -> L-Carnitine + docosa-4,7,10,13,16-pentaenoyl coenzyme A  (mitochondrion)
   Genes: 1376.1

48. carnitine C20:4 transferase
   C20:4-CoA + L-Carnitine -> C20:4 carnitine + CoA  (cytoplasm)
   Genes: (126129.1) or (1375.3) or (1374.1) or (1375.2) or (1375.1) or (1375.4)

49. arachidonic acid transport into the mitochondria
   C20:4 carnitine [cytoplasm] -> C20:4 carnitine [mitochondrion]

50. arachidonic acid transport into the mitochondria
   C20:4 carnitine + CoA -> C20:4-CoA + L-Carnitine  (mitochondrion)
   Genes: 1376.1

51. carnitine fatty-acyl transferase
   R total Coenzyme A + L-Carnitine -> R total carnitine + CoA  (cytoplasm)
   Genes: (1375.1) or (1375.4) or (1375.3) or (1374.1) or (126129.1) or (1375.2)

52. R group transport into the mitochondria
   R total carnitine [cytoplasm] -> R total carnitine [mitochondrion]
   Genes: 788.1

53. R group transport into the mitochondria
   R total carnitine + CoA -> R total Coenzyme A + L-Carnitine  (mitochondrion)
   Genes: 1376.1

54. carnitine fatty-acyl transferase
   L-Carnitine + pentadecanoyl Coenzyme A -> CoA + pendtadenoyl carnitine  (cytoplasm)
   Genes: (1375.1) or (1375.4) or (1375.3) or (1374.1) or (126129.1) or (1375.2)

55. pentadecanoate transport into the mitochondria
   pendtadenoyl carnitine [cytoplasm] -> pendtadenoyl carnitine [mitochondrion]
   Genes: 788.1

56. pentadecanoate transport into the mitochondria
   CoA + pendtadenoyl carnitine -> L-Carnitine + pentadecanoyl Coenzyme A  (mitochondrion)
   Genes: 1376.1

57. transport into the mitochondria from cytosol (carnitine)
   propionyl-carnitine [cytoplasm] -> propionyl-carnitine [mitochondrion]

58. carnitine O-palmitoyltransferase
   L-Carnitine + trans-Hexadec-2-enoyl-CoA -> CoA + trans-Hexadec-2-enoyl carnitine  (cytoplasm)
   Genes: (126129.1) or (1375.3) or (1375.1) or (1375.2) or (1374.1) or (1375.4)

59. C161 transport into the mitochondria
   trans-Hexadec-2-enoyl carnitine [cytoplasm] -> trans-Hexadec-2-enoyl carnitine [mitochondrion]
   Genes: 788.1

60. C161 transport into the mitochondria
   CoA + trans-Hexadec-2-enoyl carnitine -> L-Carnitine + trans-Hexadec-2-enoyl-CoA  (mitochondrion)
   Genes: 1376.1

61. carnitine O-palmitoyltransferase
   L-Carnitine + stearidonyl coenzyme A -> CoA + stearidonyl carnitine  (cytoplasm)
   Genes: (1375.1) or (1375.3) or (1375.4) or (126129.1) or (1374.1) or (1375.2)

62. transport into the mitochondria (carnitine)
   stearidonyl carnitine [cytoplasm] -> stearidonyl carnitine [mitochondrion]
   Genes: 788.1

63. carnitine transferase
   CoA + stearidonyl carnitine -> L-Carnitine + stearidonyl coenzyme A  (mitochondrion)
   Genes: 1376.1

64. carnitine O-palmitoyltransferase
   L-Carnitine + Tetradecanoyl-CoA (n-C14:0CoA) -> CoA + tetradecanoyl carnitine  (cytoplasm)
   Genes: (1375.1) or (1375.3) or (1374.1) or (1375.2) or (126129.1) or (1375.4)

65. transport into the mitochondria (carnitine)
   tetradecanoyl carnitine [cytoplasm] -> tetradecanoyl carnitine [mitochondrion]
   Genes: 788.1

66. carnitine transferase
   CoA + tetradecanoyl carnitine -> L-Carnitine + Tetradecanoyl-CoA (n-C14:0CoA)  (mitochondrion)
   Genes: 1376.1

67. carnitine fatty-acyl transferase
   L-Carnitine + heptadecanoyl coa -> CoA + heptadecanoyl carnitine  (cytoplasm)
   Genes: (1375.2) or (1375.3) or (1374.1) or (126129.1) or (1375.1)

68. heptadecanoate transport into the mitochondria
   heptadecanoyl carnitine [cytoplasm] -> heptadecanoyl carnitine [mitochondrion]
   Genes: 788.1

69. heptadecanoate transport into the mitochondria
   CoA + heptadecanoyl carnitine -> L-Carnitine + heptadecanoyl coa  (mitochondrion)
   Genes: 1376.1

70. carnitine O-palmitoyltransferase
   L-Carnitine + trans-Octadec-2-enoyl-CoA -> CoA + Elaidic carnitine  (cytoplasm)
   Genes: (1375.1) or (1375.3) or (1375.4) or (126129.1) or (1374.1) or (1375.2)

71. transport into the mitochondria (carnitine)
   Elaidic carnitine [cytoplasm] -> Elaidic carnitine [mitochondrion]
   Genes: 788.1

72. carnitine transferase
   CoA + Elaidic carnitine -> L-Carnitine + trans-Octadec-2-enoyl-CoA  (mitochondrion)
   Genes: 1376.1

73. carnitine O-palmitoyltransferase
   L-Carnitine + alpha-Linolenoyl-CoA -> CoA + alpha-linolenyl carnitine  (cytoplasm)
   Genes: (1375.1) or (1375.3) or (1375.4) or (126129.1) or (1374.1) or (1375.2)

74. transport into the mitochondria (carnitine)
   alpha-linolenyl carnitine [cytoplasm] -> alpha-linolenyl carnitine [mitochondrion]
   Genes: 788.1

75. carnitine transferase
   CoA + alpha-linolenyl carnitine -> L-Carnitine + alpha-Linolenoyl-CoA  (mitochondrion)
   Genes: 1376.1

Subsystem: Carnitine shuttle